EC 1.14.11.2: procollagen-proline 4-dioxygenase (BRENDA) (part 3 of 10)
Reaction: Procollagen L-proline + 2-oxoglutarate + O2 = procollagen trans-4-hydroxy-L-proline + succinate + CO2
Function in Homo sapiens: 2-oxoglutarate-mediated activation of PHD3 is required for tumor suppression, while PHD2 and HIF1alpha are not required, 2-oxoglutarate does not significantly inhibit tumor growth in PHD3 knockdown xenograft tumors. Reactivating PHD2 in A375 cells has no long-term role in inhibiting tumor growth [Tennant 2010]; physiological function (PHD2 is the major regulator of HIF1alpha stability) [Tennant 2010]; Endothelin signalling implies HIF-alpha-dependent angiogenesis and tumor cell invasion through PHD2 inhibition in normoxic conditions. Endothelin-1 inhibits PHD2 expression and promoter activity to stabilize HIF-alpha. HIF-1alpha and HIF-2alpha accumulation in response to endothelins is specifically impaired in PHD2 overexpressing cells, indicating that re-expression of PHD2 is sufficient to counteract the ET-1- or ET-3-induced HIF-alpha expression. Knockdown of PHD2 by inhibiting the prolyl hydroxylases with deferoxamine mesylate results in a strong induction of HIF-alpha and VEGF expression [Spinella 2010]; physiological function (p23 recruits PHD2 to the HSP90 machinery to facilitate HIF-1hydroxylation) [Song 2013]; malfunction (pharmacologic or genetic inhibition of PHDs induces autophagy and prevents mammalian target of rapamycin complex 1 (mTORC1) activation by amino acids in a HIF-independent manner) [Duran 2013]; metabolism (amino-acid starvation causes depletion of alpha-ketoglutarate that leads to PHD inactivation) [Duran 2013]; malfunction (silencing P4HA2 expression or treatment with a P4HA inhibitor significantly inhibits cell proliferation and suppresses aggressive phenotypes of breast cancer cells in 3D culture, accompanied by reduced deposition of collagen I and IV. Knockdown of P4HA2 inhibits mammary tumor growth and metastasis to lungs in xenograft models. Increased mRNA levels of P4HA2 correlate with poor clinical outcome in breast cancer patients, which is independent of estrogen receptor status. Kaplan-Meier survival analysis, overview) [Xiong 2014]; physiological function (collagen prolyl-4-hydroxylase alpha subunit 2 (P4HA2) hydroxylates proline residues in -X-Pro-Gly- sequences. Expression and function of P4HA2 in breast cancer progression, P4HA2 is associated with expression of Col1A1, Col3A1, and Col4A1 during breast cancer development and progression) [Xiong 2014]; physiological function (prolyl-4-hydroxylase alpha1 and matrix metalloproteinases are essential for collagen synthesis and degradation. The enzyme is induced by mechanical stretch on the vessel wall, an important stimulus that also induces collagen remodeling, mechanical stretch increases MMP-2 andP4H alpha1 expression in human aortic smooth muscle cell via AKT-P38 MAPK-JNK signaling, thereby inducing vascular remodeling.. MMP-2 and P4Halpha1 participate in collagen metabolism induced by pathologic mechanical stretch) [Liu 2015]
Function in Homo sapiens: malfunction (mutations, where the hydrogen bonding network that involves the Tyr140 and Trp243 residues is disrupted, lead to major changes in folding of the protein and the size and shape of the substrate binding pocket. Trp243 mutation has major long-range effects) [Timmins 2017]; the active site of the protein contains two aromatic residues (Tyr140 and Trp243). Trp243 is involved in key protein loop-loop interactions that affect the shape and size of the substrate binding pocket. By contrast, the Tyr140 residue is shown to guide the regio- and stereoselectivity by holding the substrate and ferryl oxidant in a specific orientation through hydrogen bonding and Pi-stacking interactions. The Tyr140 residue is involved in expelling the product from the binding pocket after the reaction is completed. Wild-type and mutant enzymes structure-function analysis by quantum mechanics/molecular mechanics (QM/MM) and molecular dynamics (MD) study, QM/MM optimized hydrogen atom abstraction structures for wild-type and mutants at the C4 positions of the substrate, overview [Timmins 2017]; physiological function (prolyl-4-hydroxylase (P4H) is a non-heme iron hydroxylase that regio- and stereospecifically hydroxylates proline residues in a peptide chain into R-4-hydroxyproline, which is essential for collagen cross-linking purposes in the human body) [Timmins 2017]; drug target (C-P4H is a potential diagnostic marker and therapeutic target for cancer patients) [Shi 2021]; physiological function (the enzyme is essential for the stability. As a key enzyme in collagen synthesis, C-P4H can modulate cancer cell behavior via regulating collagen synthesisy of the collagen triple helix. P4HAs and P4HB are highly expressed in many tumors and participate in cancer progression) [Shi 2021]; physiological function (the enzyme catalyze a prevalent posttranslational modification, the hydroxylation of (2S)-proline residues in protocollagen strands. The ensuing (2S,4R)-4-hydroxyproline residues are necessary for the conformational stability of the collagen triple helix) [Vasta 2017]; physiological function ((2S,4R)-4-hydroxyproline residues are essential for the stability of this triple helix. These residues arise from the post-translational modification of (2S)-proline residues by collagen prolyl 4-hydroxylases (CP4Hs)) [Vasta 2018]; drug target (targeting collagen P4H is a promising strategy to inhibit tumor progression and sensitize triple-negative breast cancer (TNBC) to chemotherapeutic agents. Inhibition of the enzyme (P4HA1) sensitizes triple-negative breast cancer (TNBC) to the chemotherapeutic agent docetaxel and doxorubicin in xenografts and patient-derived models. It is shown that increased P4HA1 expression correlates with short relapse-free survival in TNBC patients who received chemotherapy) [Xiong 2018]
Function in Homo sapiens: physiological function (collagen prolyl 4-hydroxylase (P4H) expression and collagen hydroxylation in cancer cells are necessary for breast cancer progression. By modulating alpha ketoglutarate (alpha-KG) and succinate levels P4HA1 expression reduces proline hydroxylation on hypoxia-inducible factor (HIF) 1alpha, enhancing its stability in cancer cells. Activation of the P4HA/HIF-1 axis enhances cancer cell stemness, accompanied by decreased oxidative phosphorylation and reactive oxygen species (ROS) levels. The enzyme is essential for HIF-1alpha stabilization and triple-negative breast cancer (TNBC)chemoresistance) [Xiong 2018]
Expression in Homo sapiens: up-regulated (PHD2 is hypoxia-inducible by HIF-1alpha) [Vogel 2010]; down-regulated (endothelin-1 inhibits PHD2 expression and promoter activity by 50% to stabilize HIF-alpha. HIF-1alpha and HIF-2alpha accumulation in response to endothelins is specifically impaired in PHD2 overexpressing cells, indicating that re-expression of PHD2 is sufficient to counteract the ET-1- or ET-3-induced HIF-alpha expression) [Spinella 2010]; up-regulated (mechanical stretch increases MMP-2 and P4H alpha1 expression in human aortic smooth muscle cell via AKT-P38 MAPK-JNK signaling, thereby inducing vascular remodeling. p38 MAPK inhibitor SB203580 and JNK inhibitor SP600125 significantly attenuates the stretch-induced upregulation of P4H alpha1 expression, whereas blockade of the ERK1/2 pathway has no effect on P4H alpha1 expression) [Liu 2015]; up-regulated (the expressions of P4HAs and P4HB are regulated by multiple cellular factors, including cytokines, transcription factors, and microRNAs. P4HAs and P4HB are highly expressed in many tumors. P4HB expression is significantly upregulated in a variety of cancers, including HCC, RCC, glioma, GC, and melanoma, and its upregulation correlates with cancer metastasis and invasion) [Shi 2021]; up-regulated (P4H alpha 1 subunit (P4HA1) protein expression is induced in triple-negative breast cancer (TNBC) and HER2 positive breast cancer) [Xiong 2018]
Localisation in Homo sapiens: endoplasmic reticulum (cisternae) [Kivirikko 1982]; endoplasmic reticulum (luminal site) [Guzman 1992]; endoplasmic reticulum (lumen) [Hieta 2003, Kersteen 2004]; endoplasmic reticulum [Neubauer 2007]; cytoplasm [Neubauer 2005, Qi 2008]; periplasm [Neubauer 2005]; endoplasmic reticulum (prolyl 4-hydroxylase possesses a transmembrane domain, the catalytic site of enzyme is inside the lumen) [Koivunen 2007]; membrane (of endoplasmic reticulum, the catalytic site is inside the lumen) [Koivunen 2007]; endoplasmic reticulum lumen [Myllyharju 2008]; extracellular matrix [Xiong 2014]
Source tissue in Homo sapiens: fetus (skin) [Kivirikko 1980]; liver [Kivirikko 1980, Kivirikko 1987, Annunen 1998, Hirsila 2003]; skin [Kivirikko 1980, Kivirikko 1982]; placenta [Guzman 1992, Gunzler 1988a, Gunzler 1988b, Kivirikko 1987, Hirsila 2003, Kukkola 2003]; fetus (skin, mixture of fetal tissues) [Kuutti 1975]; skin (fetus) [Kuutti 1975]; skin (fetus, adult) [Kuutti 1975]; brain [Helaakoski 1995, Hirsila 2003]; heart [Helaakoski 1995, Annunen 1998, Hirsila 2003]; lung [Helaakoski 1995, Hirsila 2003]; brain (expression of enzyme alpha-I subunit mRNA) [Annunen 1997]; fibroblast [Annunen 1997]; heart (expression of enzyme alpha-I and alpha-II subunit mRNAs) [Annunen 1997]; kidney (high expression of enzyme alpha-I subunit mRNA and low expression of enzyme alpha-II subunit mRNA) [Annunen 1997]; liver (high expression of enzyme alpha-I subunit mRNA, low expression of enzyme alpha-II subunit mRNA) [Annunen 1997]; lung (expression of enzyme alpha-I and alpha-II subunit mRNAs) [Annunen 1997]; pancreas (expression of enzyme alpha-I and alpha-II subunits mRNAs) [Annunen 1997]; placenta (expression of enzyme alpha-I and alpha-II subunits mRNAs) [Annunen 1997]; skeletal muscle (high expression of enzyme alpha-I subunit mRNA and low expression of enzyme alpha-II subunit mRNA) [Annunen 1997]; fetus (foot) [Annunen 1998]; fibroblast (adult and fetal skin, the type I enzyme is the main enzyme form) [Annunen 1998]; foot (fetus) [Annunen 1998]; kidney [Annunen 1998, Hirsila 2003]; skeletal muscle [Annunen 1998, Hirsila 2003]; vascular system (type II enzyme represents the main or only enzyme form) [Annunen 1998]; fibroblast (foreskin) [Franklin 2001]; chondroblastoma cell [Nissi 2004]; chondrocyte [Nissi 2004]; chondrosarcoma cell (predominantly type I prolyl-4-hydroxylase) [Nissi 2004]; osteochondroma cell [Nissi 2004]; osteosarcoma cell (predominantly type I prolyl-4-hydroxylase) [Nissi 2004]; liver (adult) [Kukkola 2003]; skin (fetal) [Kukkola 2003]; AGS cell [Cervera 2006]; fibrosarcoma cell line [Cervera 2006]; hepatoblastoma cell line [Cervera 2006]; HEK-293 cell [Callapina 2005]; HeLa cell [Choi 2005, Cummins 2006, Qi 2008]; Caco-2 cell [Cummins 2006]; THP1 cell [Cummins 2006]; fibroblast (gingival fibroblast) [Meng 2007]; aortic smooth muscle cell (expression is suppressed by tumor necrosis factor TNFalpha via the MKK4-JNK1 pathway, which induces histone 4 lysine 12 acetylation within the TNFalpha response element in the prolyl-4-hydroxylase promoter) [Zhang 2008]
Source tissue in Homo sapiens: 293ET cell [Qi 2008]; colorectal carcinoma cell (60 primary colorectal carcinoma tissues, PHD expression analysis, overview. expression of PHD3 is decreased in colorectal cancer, which is associated with higher tumor grade and metastasis, while expression of PHD1 is increased in colorectal tumors. Expression of PHD2 of colorectal tumors is similar to that of paired healthy colorectal tissues) [Xue 2010]; colorectum [Xue 2010]; HCT-116 cell [Xue 2010, Tennant 2010, Duran 2013]; SW-480 cell [Xue 2010]; A-375 cell [Tennant 2010]; A-431 cell [Tennant 2010]; M10 cell (a melanoma cell line) [Spinella 2010]; M14 cell (a melanoma cell line) [Spinella 2010]; Mel120 cell (a melanoma cell line) [Spinella 2010]; melanoma cell [Spinella 2010]; melanoma cell line (derived from primary melanoma) [Spinella 2010]; SK-MEL-28 cell (a melanoma cell line) [Spinella 2010]; A-549 cell [Yum 2011]; breast [Xiong 2014]; breast cancer cell (P4HA2 mRNA levels are significantly upregulated in breast cancer compared to normal mammary tissue) [Xiong 2014]; HMT-3522 T4-2 cell [Xiong 2014]; mammary gland [Xiong 2014]; MDA-MB-157 cell [Xiong 2014]; MDA-MB-231 cell [Xiong 2014]; ZR-75-1 cell [Xiong 2014]; aorta [Liu 2015]; blood vessel [Liu 2015]; smooth muscle cell (aortic) [Liu 2015]
Post-translational modification in Homo sapiens: glycoprotein [Kivirikko 1980, Kivirikko 1982]; glycoprotein (carbohydrate composition) [Guzman 1992, Kivirikko 1987]; glycoprotein (29.8 residues mannose and 3.8 residues N-acetyl-glucosamine per 240 kDa) [Guzman 1992]; glycoprotein (enzyme is N-glycosylated) [Koivunen 2007]
Variants in Homo sapiens: C150S (the mutation has no major effect on tetramer assembly, but the amount of tetramer is slightly reduced, being about 80% of that of the wild-type enzyme) [Lamberg 1995]; C486S (the mutation totally prevents tetramer assembly) [Lamberg 1995]; C511S (the mutation totally prevents tetramer assembly) [Lamberg 1995]; H141S (the mutation has no effect on enzyme activity and does not inhibit tetramer assembly) [Lamberg 1995]; H165S (the mutation produces a reduction of about 60% in enzyme activity per unit extractable cell protein relative to that obtained with the wild-type alpha subunit, the amount of tetramer is reduced by about 20-25%, the Km values for Fe2+, 2-oxoglutarate, ascorbate and the peptide substrate with the mutant are identical to those with the wild-type enzyme) [Lamberg 1995]; H221S (the mutation produces a reduction of about 30% in enzyme activity per unit extractable cell protein relative to that obtained with the wild-type alpha subunit, the amount of tetramer is reduced by about 20-25%, the Km values for Fe2+, 2-oxoglutarate, ascorbate and the peptide substrate with the mutant are identical to those with the wild-type enzyme) [Lamberg 1995]; H296S (the mutation has no effect on enzyme activity and does not inhibit tetramer assembly) [Lamberg 1995]; H324S (the mutation totally prevents tetramer assembly) [Lamberg 1995]; H412S (the mutation causes a complete inactivation of the enzyme with no effect on tetramer assembly or binding of the tetramer to poly(L-proline), role in the binding of Fe2+ to a catalytic site) [Lamberg 1995]; H483S (the mutation causes a complete inactivation of the enzyme with no effect on tetramer assembly or binding of the tetramer to poly(L-proline), role in the binding of Fe2+ to a catalytic site) [Lamberg 1995]; H501S (the mutation reduces the enzyme activity to about 4% with no effect on tetramer assembly or binding of the tetramer to poly(L-proline), role in the binding of Fe2+ to a catalytic site, the Km values for Fe2+, ascorbate and the peptide substrate with the mutant are identical to those with the wild-type enzyme, but the Km for 2-oxoglutarate is about 2.5fold higher. The main difference is that the Vmax determined from kinetic plots is consistently less than about 5% of that of the wild-type enzyme) [Lamberg 1995]; H63S (the mutation has no effect on enzyme activity and does not inhibit tetramer assembly) [Lamberg 1995]; N96Q/N242Q (the amount of enzyme activity observed with the double mutant alpha subunit is identical to that of the wild-type enzyme, the size of the double mutant alpha subunit is distinctly smaller than that of either the diglycosylated or monoglycosylated alpha subunit present in the wild-type enzyme, the difference being consistent with loss of all the carbohydrate) [Lamberg 1995]
Variants in Homo sapiens: R367K (no activity) [Hirsila 2003]; P191A (loss of hypoxic inducibility) [Cummins 2006]; generation of chimaeric constructs by swapping the regions of isoforms EGLN1 and EGLN3 [Villar 2007]; generation of chimaeric constructs by swapping the regions of isoforms EGLN1 and EGLN3. A minimal sequence of residues 236-252 of EGLN1 is involved in substrate discrimination [Villar 2007]; overexpression in cultured neuroblastoma cells reduces levels of hypoxia-induced factor alpha oxygen-dependent degradation domain reporter constructs, whereas depletion by siRNA increases hypoxia-induced factor alpha protein level. Recombinant enzyme hydroxylates the two critical prolines in hypoxia-induced factor alpha oxygen-dependent degradation domain in vitro, but not prolines in recombinant type I procollagen chains [Koivunen 2007]; P317R (naturally occuring mutation, near the Fe2+ binding site, causing erythrocytosis) [Myllyharju 2008]; R371H (naturally occuring mutation causing erythrocytosis) [Myllyharju 2008]; D414A (site-directed mutagenesis, the mutation mimics the active site of a halogenase. The substitutions does not convert P4H into a halogenase, but the hydroxylase activity of D414A P4H cannot be rescued with small molecule, the mutant is inactive) [Gorres 2009b]; D414G (site-directed mutagenesis, the mutation mimics the active site of a halogenase. The substitutions does not convert P4H into a halogenase, but the hydroxylase activity of D414A P4H cannot be rescued with small molecule, the mutant is inactive) [Gorres 2009b]; D414H (site-directed mutagenesis, the mutation mimics the active site of a cysteine dioxygenase, the mutant is inactive) [Gorres 2009b]; D414H/H483D (site-directed mutagenesis, the mutant is inactive) [Gorres 2009b]; H412D/D414H (site-directed mutagenesis, the mutant is inactive) [Gorres 2009b]; construction of point mutants [Chowdhury 2009]; H131A/D315A (inactive mutant) [Vogel 2010]; transient transfection of HeLa and A549 cells with siRNA-targeting PHD2 or PHD3, transient downregulation of PHD3 in HeLa cells or transfection of the control siRNA does not affect the phosphorylation of Cof-1, downregulation of PHD2 leads to an increase of phosphorylated Cof-1. Induction of a PHD2 knockdown in tetracycline-inducible HeLa PHD2 knockdown cells, 1B6 and 3B7 cells from cell line 2.1.1-16, results in increased F-actin formation as detected by phalloidin staining. PHD2 knockdown impairs cell migration. Wild-type PHD2 reverses the increased p-Cof1 levels in 3B7 cells, whereas the mutant PHD2 has no similar effect [Vogel 2010]
Variants in Homo sapiens: stable knockdown of PHDs in A375 cells does not affect cell proliferation, overview. Sections from PHD3 knockdown xenografts show little increase in cleaved caspase-3 staining after treatment with 2-oxoglutarate [Tennant 2010]; recombinant expression of sh-P4HA2-1 and sh-P4HA2-2 in breast cancer cell lines HMT-3522 T4-2, MDA-MB-231, ZR-75-1, and MDA-MB-157 for gene silencing, phenotypes, detailed overview [Xiong 2014]; P4halpha1 gene silencing by specific siRNA expression in human aortic smooth muscle cells [Liu 2015]; wild-type and mutant enzymes structure-function analysis by quantum mechanics/molecular mechanics (QM/MM) and molecular dynamics (MD) study, QM/MM optimized hydrogen atom abstraction structures for wild-type and mutants at the C4 positions of the substrate, overview [Timmins 2017]; W243F (site-directed mutagenesis, mutant structure analysis compared to the wild-type enzyme, the substrate reaches equilibrium within 10 ns. Replacement of Trp243 by Phe increases the accessibility to the oxidant) [Timmins 2017]; W243G (site-directed mutagenesis, mutant structure analysis compared to the wild-type enzyme, the substrate equilibrium is not reached after 10 ns) [Timmins 2017]; Y140F (site-directed mutagenesis, mutant structure analysis compared to the wild-type enzyme, the substrate reaches equilibrium within 10 ns, inactive mutant) [Timmins 2017]; Y140G (site-directed mutagenesis, mutant structure analysis compared to the wild-type enzyme, the substrate reaches equilibrium within 10 ns) [Timmins 2017]; Y140G/W243G (site-directed mutagenesis, mutant structure analysis compared to the wild-type enzyme, the substrate equilibrium is not reached after 10 ns. The Y140G/W243G double mutant shows the accumulative effect of both the Y140G and W243G mutations) [Timmins 2017]
Subunits in Homo sapiens: structure of the tetramer, physicochemical properties of the subunits [Kivirikko 1980, Guzman 1992]; tetramer (alpha2 beta2, alpha: 64000, beta: 60000, ratio 1 to 1, SDS-PAGE) [Kivirikko 1980, Kivirikko 1982, Guzman 1992, Kivirikko 1987]; tetramer (alpha: 64000, beta: 62000, ratio 1 to 2) [Guzman 1992]; tetramer (characterization of the beta subunit, the beta subunit is a multifunctional polypeptide, having disulfide isomerase activity) [Kivirikko 1989]; tetramer (the tetramer appears to contain one active site per pair of dissimilar subunits, the 2-oxoglutarate and peptide binding sites of the enzyme are located on the alpha subunit, whereas the ascorbate binding site may be built up of both alpha and beta subunits) [Kivirikko 1989]; tetramer (there are two forms of the alpha subunit) [Kivirikko 1989, Kivirikko 1987]; tetramer (the 2-oxoglutarate-binding site of the enzyme is located within the alpha-subunit) [Gunzler 1987]; tetramer (liver, SDS-PAGE, due to a larger carbohydrate content the alpha-subunit also exists in larger forms) [Kivirikko 1987]; tetramer (2 * 61000 + 2 * 640000) [Kuutti 1975]; tetramer (type II tetramer represents about 30% of the total enzyme) [Annunen 1997]; tetramer [Annunen 1999, Myllyharju 2003, Neubauer 2005]; tetramer (alpha2beta2) [ekkala 2003, Hieta 2003, Murthy 2018]; tetramer (probably a alpha(III)2, PDI2 tetramer) [Kukkola 2003]; tetramer (alpha2,beta2) [Kersteen 2004]; tetramer (the vertebrate enzymes are alpha2beta2 tetramers consisting of two catalytic alpha subunits and two beta subunits that are identical to protein disulfide isomerase) [Neubauer 2007]; homotrimer (3 * 15330, X-ray crystallography) [McDonough 2006]; a minimal sequence of residues 236-252 of EGLN1 is involved in substrate discrimination [Villar 2007]; the beta-subunit is identical to the beta-subunit of the chaperone protein disulfide isomerase, EC 5.3.4.1. The beta-subunit is responsible for keeping the catalytic alpha-subunit active, in non-aggregated conformation and for retaining the enzyme within the lumen of the endoplasmic reticulum via its C-terminal retention signal [Myllyharju 2008]; tetramer (alpha2beta2 formed with three different alpha-subunit isoforms, two of which, alphaI and alphaII, exist both in two splicing variants) [Myllyharju 2008]; tetramer (alpha2beta2, catalytic alpha subunit) [Gorres 2009b]; monomer (although the PHD2 protein is monomeric in solution, the PHD2-Fe2+-inhibitor complexes crystallize in an apparently homotrimeric form) [Chowdhury 2009]
Subunits in Homo sapiens: tetramer (vertebrate C-P4H is an alpha2beta2 tetramer with three isoenzymes differing in the catalytic alpha-subunits, which are encoded by P4HA1, P4HA2, and P4HA3 genes. The beta-subunit is encoded by a single gene P4HB) [Shi 2021]; monomer (1 * 29000) [Vasta 2017]
Molecular weight in Homo sapiens: 230000-240000 Da (gel filtration) [Kivirikko 1980, Kivirikko 1982, Kuutti 1975]; 400000-600000 Da (value depending on salt concentration of buffer) [Guzman 1992]; 61000 Da (2 * 61000 + 2 * 640000) [Kuutti 1975]; 640000 Da (2 * 61000 + 2 * 640000) [Kuutti 1975]; 228000 Da (gel filtration) [Kersteen 2004]; 40200 Da (PHD1 generated by alternative internal translational initiation, SDS-PAGE) [Tian 2006]; 43700 Da (PHD1, SDS-PAGE) [Tian 2006]; 27000 Da (predicted molecular mass) [Cervera 2006]; 15330 Da (3 * 15330, X-ray crystallography) [McDonough 2006]; 46000 Da (X-ray crystallography) [McDonough 2006]; 29000 Da [Vasta 2017]
pH optimum in Homo sapiens: 7.4 [Kivirikko 1982]; 7.8 (assay at) [Gorres 2009a, Gorres 2009b, Vasta 2013]; 7 (assay at) [Pektas 2013]; 7.5 (assay at) [Yum 2011, Liu 2015]
Temperature optimum in Homo sapiens: 37 °C (assay at) [Gunzler 1988a, Gunzler 1988b, Gunzler 1987, Pektas 2013, Liu 2015]; 20 °C [Neubauer 2005]; 22 °C (assay at room temperature) [Gorres 2009a]; 30 °C (assay at) [Gorres 2009b, Yum 2011]
Temperature range in Homo sapiens: 20-30 °C [Neubauer 2005]
pH stability in Homo sapiens: 7.5 (increased spontaneous inactivation at pH values above in the absence of an inactivating compound) [Gunzler 1987]

References:
[Kivirikko 1980] Kivirikko, K.I.; Myllylä, R. The hydroxylation of prolyl and lysyl residues (1980), Enzymol. Post- transl. Modif. Proteins (Freedman, R. B. , Hawkins, H. C. , eds. ) Academic Press, New York, 1, 53-104.
[Kivirikko 1982] Kivirikko, K.I.; Myllylä, R. Posttranslational enzymes in the biosynthesis of collagen: intracellular enzymes (1982), Methods Enzymol., 82, 245-304.
[Guzman 1992] Guzman, N.A.; Ascari, W.Q.; Cutroneo, K.R.; Desnick, R.J. Comparison between avian and human prolyl 4-hydroxylases: studies on the holomeric enzymes and their constituent subunits (1992), J. Cell. Biochem., 48, 172-189.
[Kivirikko 1989] Kivirikko, K.I.; Myllylä, R.; Pihlajaniemi, T. Protein hydroxylation: prolyl 4-hydroxylase, an enzyme with four cosubstrates and a multifunctional subunit (1989), FASEB J., 3, 1609-1617.
[Gunzler 1988a] Gunzler, V.; Brocks, D.; Henke, S.; Myllylä, R.; Geiger, R.; Kivirikko, K.I. Syncatalytic inactivation of prolyl 4-hydroxylase by synthetic peptides containing the unphysiologic amino acid 5-oxaproline (1988), J. Biol. Chem., 263, 19498-19504.
[Gunzler 1988b] Gunzler, V.; Hanauske-Abel, H.M.; Myllylä, R.; Kaska, D.D.; Hanauske, A.; Kivirikko, K.I. Syncatalytic inactivation of prolyl 4-hydroxylase by anthracyclines (1988), Biochem. J., 251, 365-372.
[Gunzler 1987] Gunzler, V.; Hanauske-Abel, H.M.; Myllylä, R.; Mohr, J.; Kivirikko, K.I. Time-dependent inactivation of chick-embryo prolyl 4-hydroxylase by coumalic acid. Evidence for a syncatalytic mechanism (1987), Biochem. J., 242, 163-169.
[Kivirikko 1987] Kivirikko, K.I.; Myllylä, R. Recent developments in posttranslational modification: intracellular processing (1987), Methods Enzymol., 144, 96-114.
[Kuutti 1975] Kuutti, L.R.; Tuderman, L.; Kivirikko, K.I. Human prolyl hydroxylase. Purification, partial characterization and preparation of antiserum to the enzyme (1975), Eur. J. Biochem., 57, 181-188.
[Lamberg 1995] Lamberg, A.; Pihlajaniemi, T.; Kivirikko, K.I. Site-directed mutagenesis of the a subunit of human prolyl 4-hydroxylase. Identification of three histidine residues critical for catalytic activity (1995), J. Biol. Chem., 270, 9926-9931.
[Helaakoski 1995] Helaakoski, T.; Annunen, P.; Vuori, K.; MacNeil, I.A.; Pihlajaniemi, T.; Kivirikko, K.I. Cloning, baculovirus expression, and characterization of a second mouse prolyl 4-hydroxylase a-subunit isoform: formation of an a2b2 tetramer with the protein disulfide-isomerase/b subunit (1995), Proc. Natl. Acad. Sci. USA, 92, 4427-4431.
[Annunen 1997] Annunen, P.; Helaakoski, T.; Myllyharju, J.; Veijola, J.; Pihlajaniemi, T.; Kivirikko, K.I. Cloning of the human prolyl 4-hydroxylase a subunit isoform a(II) and characterization of the type II enzyme tetramer. The a(I) and a(II) subunits do not form a mixed a(I)a(II)b2 tetramer (1997), J. Biol. Chem., 272, 17342-17348.
[Annunen 1998] Annunen, P.; Autio-Harmainen, H.; Kivirikko, K.I. The novel type II prolyl 4-hydroxylase is the main enzyme form in chondrocytes and capillary endothelial cells, whereas the type I enzyme predominates in most cells (1998), J. Biol. Chem., 273, 5989-5992.
[Annunen 1999] Annunen, P.; Koivunen, P.; Kivirikko, K.I. Cloning of the a subunit of prolyl 4-hydroxylase from Drosophila and expression and characterization of the corresponding enzyme tetramer with some unique properties (1999), J. Biol. Chem., 274, 6790-6796.
[Franklin 2001] Franklin, T.J.; Morris, W.P.; Edwards, P.N.; Large, M.S.; Stephenson, R. Inhibition of prolyl 4-hydroxylase in vitro and in vivo by members of a novel series of phenanthrolinones (2001), Biochem. J., 353, 333-338.
[ekkala 2003] ekkala, M.; Hieta, R.; Kursula, P.; Kivirikko, K.I.; Wierenga, R.K.; Myllyharju, J. Crystallization of the proline-rich-peptide binding domain of human type I collagen prolyl 4-hydroxylase (2003), Acta Crystallogr. Sect. D, 59, 940-942.
[Nissi 2004] Nissi, R.; Bohling, T.; Autio-Harmainen, H. Immunofluorescence localization of prolyl 4-hydroxylase isoenzymes and type I and II collagens in bone tumours: type I enzyme predominates in osteosarcomas and chondrosarcomas, whereas type II enzyme predominates in their benign counterparts (2004), Acta Histochem., 106, 111-121.
[Hirsila 2003] Hirsila, M.; Koivunen, P.; Gunzler, V.; Kivirikko, K.I.; Myllyharju, J. Characterization of the human prolyl 4-hydroxylases that modify the hypoxia-inducible factor (2003), J. Biol. Chem., 278, 30772-30780.
[Hieta 2003] Hieta, R.; Kukkola, L.; Permi, P.; Pirilae, P.; Kivirikko, K.I.; Kilpelaeinen, I.; Myllyharju, J. The peptide-substrate-binding domain of human collagen prolyl 4-hydroxylases: backbone assignments, secondary structure, and binding of proline-rich peptides (2003), J. Biol. Chem., 278, 34966-34974.
[Kukkola 2003] Kukkola, L.; Hieta, R.; Kivirikko, K.I.; Myllyharju, J. Identification and characterization of a third human, rat, and mouse collagen prolyl 4-hydroxylase isoenzyme (2003), J. Biol. Chem., 278, 47685-47693.
[Myllyharju 2003] Myllyharju, J. Prolyl 4-hydroxylases, the key enzymes of collagen biosynthesis (2003), Matrix Biol., 22, 15-24.
[Kersteen 2004] Kersteen, E.A.; Higgin, J.J.; Raines, R.T. Production of human prolyl 4-hydroxylase in Escherichia coli (2004), Protein Expr. Purif., 38, 279-291.
[Tian 2006] Tian, Y.M.; Mole, D.R.; Ratcliffe, P.J.; Gleadle, J.M. Characterization of different isoforms of the HIF prolyl hydroxylase PHD1 generated by alternative initiation (2006), Biochem. J., 397, 179-186.
[Cervera 2006] Cervera, A.M.; Apostolova, N.; Luna-Crespo, F.; Sanjuan-Pla, A.; Garcia-Bou, R.; McCreath, K.J. An alternatively spliced transcript of the PHD3 gene retains prolyl hydroxylase activity (2006), Cancer Lett., 233, 131-138.
[Callapina 2005] Callapina, M.; Zhou, J.; Schnitzer, S.; Metzen, E.; Lohr, C.; Deitmer, J.W.; Bruene, B. Nitric oxide reverses desferrioxamine- and hypoxia-evoked HIF-1alpha accumulation--implications for prolyl hydroxylase activity and iron (2005), Exp. Cell Res., 306, 274-284.
[Neubauer 2007] Neubauer, A.; Soini, J.; Bollok, M.; Zenker, M.; Sandqvist, J.; Myllyharju, J.; Neubauer, P. Fermentation process for tetrameric human collagen prolyl 4-hydroxylase in Escherichia coli: improvement by gene optimisation of the PDI/beta subunit and repeated addition of the inducer anhydrotetracycline (2007), J. Biotechnol., 128, 308-321.
[Neubauer 2005] Neubauer, A.; Neubauer, P.; Myllyharju, J. High-level production of human collagen prolyl 4-hydroxylase in Escherichia coli (2005), Matrix Biol., 24, 59-68.
[Choi 2005] Choi, K.O.; Lee, T.; Lee, N.; Kim, J.H.; Yang, E.G.; Yoon, J.M.; Kim, J.H.; Lee, T.G.; Park, H. Inhibition of the catalytic activity of hypoxia-inducible factor-1alpha-prolyl-hydroxylase 2 by a MYND-type zinc finger (2005), Mol. Pharmacol., 68, 1803-1809.
[Cummins 2006] Cummins, E.P.; Berra, E.; Comerford, K.M.; Ginouves, A.; Fitzgerald, K.T.; Seeballuck, F.; Godson, C.; Nielsen, J.E.; Moynagh, P.; Pouyssegur, J.; Taylor, C.T. Prolyl hydroxylase-1 negatively regulates IkappaB kinase-beta, giving insight into hypoxia-induced NFkappaB activity (2006), Proc. Natl. Acad. Sci. USA, 103, 18154-18159.
[McDonough 2006] McDonough, M.A.; Li, V.; Flashman, E.; Chowdhury, R.; Mohr, C.; Lienard, B.M.; Zondlo, J.; Oldham, N.J.; Clifton, I.J.; Lewis, J.; McNeill, L.A.; Kurzeja, R.J.; Hewitson, K.S.; Yang, E.; Jordan, S.; Syed, R.S.; Schofield, C.J. Cellular oxygen sensing: Crystal structure of hypoxia-inducible factor prolyl hydroxylase (PHD2) (2006), Proc. Natl. Acad. Sci. USA, 103, 9814-9819.
[Meng 2007] Meng, L.; Huang, M.; Ye, X.; Fan, M.; Bian, Z. Increased expression of collagen prolyl 4-hydroxylases in Chinese patients with hereditary gingival fibromatosis (2007), Arch. Oral Biol., 52, 1209-1214.
[Villar 2007] Villar, D.; Vara-Vega, A.; Landazuri, M.O.; Del Peso, L. Identification of a region on hypoxia-inducible-factor prolyl 4-hydroxylases that determines their specificity for the oxygen degradation domains (2007), Biochem. J., 408, 231-240.
[Zhang 2008] Zhang, C.; Zhang, M.; Shen, Y.H.; Burks, J.K.; Li, X.; LeMaire, S.A.; Yoshimura, K.; Aoki, H.; Matsuzaki, M.; An, F.; Engler, D.A.; Matsunami, R.K.; Coselli, J.S.; Zhang, Y.; Wang, X.L. Role of NonO-histone interaction in TNFalpha-suppressed prolyl-4-hydroxylase alpha 1 (2008), Biochim. Biophys. Acta, 1783, 1517-1528.
[Koivunen 2007] Koivunen, P.; Tiainen, P.; Hyvaerinen, J.; Williams, K.E.; Sormunen, R.; Klaus, S.J.; Kivirikko, K.I.; Myllyharju, J. An endoplasmic reticulum transmembrane prolyl 4-hydroxylase is induced by hypoxia and acts on hypoxia-inducible factor alpha (2007), J. Biol. Chem., 282, 30544-30552.
[Gorres 2009a] Gorres, K.L.; Raines, R.T. Direct and continuous assay for prolyl 4-hydroxylase (2009), Anal. Biochem., 386, 181-185.
[Myllyharju 2008] Myllyharju, J. Prolyl 4-hydroxylases, key enzymes in the synthesis of collagens and regulation of the response to hypoxia, and their roles as treatment targets (2008), Ann. Med., 40, 402-417.
[Qi 2008] Qi, H.H.; Ongusaha, P.P.; Myllyharju, J.; Cheng, D.; Pakkanen, O.; Shi, Y.; Lee, S.W.; Peng, J.; Shi, Y. Prolyl 4-hydroxylation regulates Argonaute 2 stability (2008), Nature, 455, 421-424.
[Gorres 2009b] Gorres, K.L.; Pua, K.H.; Raines, R.T. Stringency of the 2-His-1-Asp active-site motif in prolyl 4-hydroxylase (2009), PLoS ONE, 4, e7635.
[Chowdhury 2009] Chowdhury, R.; McDonough, M.A.; Mecinovic, J.; Loenarz, C.; Flashman, E.; Hewitson, K.S.; Domene, C.; Schofield, C.J. Structural basis for binding of hypoxia-inducible factor to the oxygen-sensing prolyl hydroxylases (2009), Structure, 17, 981-989.
[Xue 2010] Xue, J.; Li, X.; Jiao, S.; Wei, Y.; Wu, G.; Fang, J. Prolyl hydroxylase-3 is down-regulated in colorectal cancer cells and inhibits IKKbeta independent of hydroxylase activity (2010), Gastroenterology, 138, 606-615.
[Vogel 2010] Vogel, S.; Wottawa, M.; Farhat, K.; Zieseniss, A.; Schnelle, M.; Le-Huu, S.; von Ahlen, M.; Malz, C.; Camenisch, G.; Katschinski, D.M. Prolyl hydroxylase domain (PHD) 2 affects cell migration and F-actin formation via RhoA/rho-associated kinase-dependent cofilin phosphorylation (2010), J. Biol. Chem., 285, 33756-33763.
[Tennant 2010] Tennant, D.A.; Gottlieb, E. HIF prolyl hydroxylase-3 mediates alpha-ketoglutarate-induced apoptosis and tumor suppression (2010), J. Mol. Med., 88, 839-849.
[Spinella 2010] Spinella, F.; Rosano, L.; Del Duca, M.; Di Castro, V.; Nicotra, M.R.; Natali, P.G.; Bagnato, A. Endothelin-1 inhibits prolyl hydroxylase domain 2 to activate hypoxia-inducible factor-1alpha in melanoma cells (2010), PLoS ONE, 5, e11241.
[Pektas 2013] Pektas, S.; Knapp, M.J. Substrate preference of the HIF-prolyl hydroxylase-2 (PHD2) and substrate-induced conformational change (2013), J. Inorg. Biochem., 126, 55-60.
[Yum 2011] Yum, S.; Choi, J.; Hong, S.; Park, M.H.; Lee, J.; Ha, N.C.; Jung, Y. Hyperoxia attenuates the inhibitory effect of nitric oxide donors on HIF prolyl-4-hydroxylase-2: Implication on discriminative effect of nitric oxide on HIF prolyl-4-hydroxylase-2 and collagen prolyl-4-hydroxylase (2011), Biochem. Pharmacol., 82, 485-490.
[Vasta 2013] Vasta, J.D.; Higgin, J.J.; Kersteen, E.A.; Raines, R.T. Bioavailable affinity label for collagen prolyl 4-hydroxylase (2013), Bioorg. Med. Chem., 21, 3597-3601.
[Song 2013] Song, D.; Li, L.S.; Heaton-Johnson, K.J.; Arsenault, P.R.; Master, S.R.; Lee, F.S. Prolyl hydroxylase domain protein 2 (PHD2) binds a Pro-Xaa-Leu-Glu motif, linking it to the heat shock protein 90 pathway (2013), J. Biol. Chem., 288, 9662-9674.
[Duran 2013] Duran, R.V.; MacKenzie, E.D.; Boulahbel, H.; Frezza, C.; Heiserich, L.; Tardito, S.; Bussolati, O.; Rocha, S.; Hall, M.N.; Gottlieb, E. HIF-independent role of prolyl hydroxylases in the cellular response to amino acids (2013), Oncogene, 32, 4549-4556.
[Xiong 2014] Xiong, G.; Deng, L.; Zhu, J.; Rychahou, P.G.; Xu, R. Prolyl-4-hydroxylase alpha subunit 2 promotes breast cancer progression and metastasis by regulating collagen deposition (2014), BMC Cancer, 14, 1-1 .
[Liu 2015] Liu, X.; Huang, X.; Chen, L.; Zhang, Y.; Li, M.; Wang, L.; Ge, C.; Wang, H.; Zhang, M. Mechanical stretch promotes matrix metalloproteinase-2 and prolyl-4-hydroxylase alpha1 production in human aortic smooth muscle cells via Akt-p38 MAPK-JNK signaling (2015), Int. J. Biochem. Cell Biol., 62, 15-23 .
[Timmins 2017] Timmins, A.; Saint-Andre, M.; de Visser, S.P. Understanding how prolyl-4-hydroxylase structure steers a ferryl oxidant toward scission of a strong C-H bond (2017), J. Am. Chem. Soc., 139, 9855-9866 .
[Shi 2021] Shi, R.; Gao, S.; Zhang, J.; Xu, J.; Graham, L.; Yang, X.; Li, C. Collagen prolyl 4-hydroxylases modify tumor progression (2021), Acta Biochim. Biophys. Sin. (Shanghai), 53, 805-814 .
[Vasta 2017] Vasta, J.D.; Choudhary, A.; Jensen, K.H.; McGrath, N.A.; Raines, R.T. Prolyl 4-hydroxylase substrate isosteres in which an (E)- or (Z)-alkene replaces the prolyl peptide bond (2017), Biochemistry, 56, 219-227 .
[Vasta 2018] Vasta, J.D.; Raines, R.T. Collagen prolyl 4-hydroxylase as a therapeutic target (2018), J. Med. Chem., 61, 10403-10411 .
[Xiong 2018] Xiong, G.; Stewart, R.L.; Chen, J.; Gao, T.; Scott, T.L.; Samayoa, L.M.; OConnor, K.; Lane, A.N.; Xu, R. Collagen prolyl 4-hydroxylase 1 is essential for HIF-1alpha stabilization and TNBC chemoresistance (2018), Nat. Commun., 9, 4456 .
[Murthy 2018] Murthy, A.V.; Sulu, R.; Koski, M.K.; Tu, H.; Anantharajan, J.; Sah-Teli, S.K.; Myllyharju, J.; Wierenga, R.K. Structural enzymology binding studies of the peptide-substrate-binding domain of human collagen prolyl 4-hydroxylase (type-II) High affinity peptides have a PxGP sequence motif (2018), Protein Sci., 27, 1692-1703 .